EC 4.1.1.96: carboxynorspermidine decarboxylase

Reaction catalysed:
- carboxynorspermidine + H(+) = norspermidine + CO2
- carboxyspermidine + H(+) = spermidine + CO2
Other names: carboxyspermidine decarboxylase
Comments:
- Part of a bacterial polyamine biosynthesis pathway.
- The enzyme is essential for biofilm formation in the bacterium Vibrio cholerae.
- The enzyme from Campylobacter jejuni only produces spermidine in vivo even though it shows activity with carboxynorspermidine in vitro.
Class: Lyases (EC 4.-.-.-) > Carbon-carbon lyases (EC 4.1.-.-) > Carboxy-lyases (EC 4.1.1.-)
Rhea reactions: carboxyspermidine + H(+) = spermidine + CO2 (RHEA:34095); carboxynorspermidine + H(+) = norspermidine + CO2 (RHEA:34099)
Cofactors recorded on its proteins: pyridoxal 5'-phosphate (6)

Swiss-Prot proteins (6 in 6 organisms):
- Campylobacter jejuni subsp. jejuni serotype O:6 (strain 81116 / NCTC 11828): nspC (A8FNH9)
- Herminiimonas arsenicoxydans: nspC (Q5QCP2)
- Vibrio alginolyticus: nspC (Q56575)
- Vibrio cholerae (strain MO10): nspC (C6YCI2)
- Vibrio cholerae serotype O1 (strain ATCC 39315 / El Tor Inaba N16961): nspC (Q9KRL4)
- Vibrio vulnificus (strain CMCP6): nspC (Q8D8D2)
